A human disease entry

Genes
* CARD14 (caspase recruitment domain family member 14)

Pathways
* NF-kappa B signaling pathway (hsa04064)

Name of this disease: Pityriasis rubra pilaris
KEGG disease H01659
Category: Immune system disease; Skin disease

Pityriasis rubra pilaris (PRP) is a spectrum of rare chronic inflammatory disorders with papulosquamous eruptions of unknown cause. The prototypical clinical characteristics of PRP are follicular hyperkeratotic papules on an erythematous base that can eventually coalesce to large red plaques. Its classification into five subgroups is based on age at onset, clinical course, morphologic features, and prognosis. More than 50% of patients are best classified as type I with adult-onset PRP. It is comprised of widespread, follicular papules and plaques and tends to clear spontaneously in 80% of patients in one to three years. Type II, which is the atypical adult subtype, tends to be more chronic and presents with areas of alopecia, eczematous patches, and a palmoplantar keratoderma. The classic juvenile type III is observed in only 10% of patients. It is similar clinically to type I but occurs in children and tends to remit in one year. Type IV, which is the circumscribed, juvenile subtype, presents with sharply-demarcated areas of follicular hyperkeratosis and erythema of the elbows and knees. An estimated 5% of children with PRP develop an atypical form classified as juvenile type V. Most familial cases that are published belong to this group. Recently, the designation of a new category of PRP (type VI) has been proposed that is characterized by the presence of HIV infection with different clinical features and a poorer prognosis. Treatment of PRP can be difficult, and no standardized approach has been established, although systemic retinoids are considered first-line therapy. Cyclosporin, methotrexate, and azathioprine are alternatives.

Classification
* Human diseases in ICD-11 classification > 14 Diseases of the skin > Inflammatory dermatoses > Papulosquamous dermatoses > EA94  Pityriasis rubra pilaris

Cross-references
* ICD-11: EA94
* MeSH: D010916
* OMIM: 173200

References
* Leger M et al. Pityriasis rubra pilaris. Dermatol Online J 18:14 (2012)
* Ivanova K et al. Pityriasis rubra pilaris: treatment with biologics - a new promising therapy? Dermatology 224:120-5 (2012) doi:10.1159/000337546
* Klein A et al. Pityriasis rubra pilaris: a review of diagnosis and treatment. Am J Clin Dermatol 11:157-70 (2010) doi:10.2165/11530070-000000000-00000
* Fuchs-Telem D et al. Familial pityriasis rubra pilaris is caused by mutations in CARD14. Am J Hum Genet 91:163-70 (2012) doi:10.1016/j.ajhg.2012.05.010
